Organism: Homo sapiens
Source: OmniPath curated transcription factor targets

Targets, with the resources that list them (3):
- PTGS1 (prostaglandin-endoperoxide synthase 1): TRRUST; PMID 19570036
- KLF2 (KLF transcription factor 2): KEGG
- HOXC6 (homeobox C6): CollecTRI, ExTRI, TRRUST; PMID 21683083

Transcription factor: KMT2B (lysine methyltransferase 2B)
